Relations of Homo sapiens DYNC2I1 in Comparative Toxicogenomics Database, through Pathway Commons
This database curates links between chemicals and genes. Its gene-to-gene pairs are inferred by rule, often only because both genes are linked to the same chemical, so the cited papers may not show a direct effect.

DYNC2I1 has its state changed by CXCL8 [PMID 25435355, 28238931]; HSPA1A [PMID 25435355, 31730894].
DYNC2I1 is affected by (-)-epigallocatechin 3-gallate [PMID 22079256]; FR900359 [PMID 37730182]; Lactic Acid [PMID 30851411]; Resveratrol [PMID 23557933]; acrylamide [PMID 32763439]; aflatoxin B1 [PMID 27153756]; benzo[a]pyrene [PMID 25435355]; butanal [PMID 26079696]; cadmium atom [PMID 35301059]; dioxygen [PMID 24236059]; methyl methanesulfonate [PMID 23649840]; potassium chromate [PMID 22079256]; silicon dioxide [PMID 25895662]; sunitinib [PMID 31533062]; temozolomide [PMID 31758290]; valproic acid [PMID 25979313].